The molecular interactions and signaling pathways involved in the association between TSC and renal cell carcinoma development (by Figdraw)
The role and mechanism of TSC in kidney diseases: a literature review. Qiulin Luo, et al. BMC Nephrol. 2025;26(NA). PMC12210502, F7

Schematic illustration of the molecular interactions and signaling pathways involved in the association between TSC and renal cell carcinoma development (by Figdraw). In a mouse model with heterozygous deletion of TSC2 and spontaneous inactivation of the second allele, some cystadenomas developed into eosinophilic high-grade RCC as the mice aged. TSC2 gene deletion is a potential risk factor for the development of renal cystic lesions and renal cell carcinomas, especially in elderly patients. Activation of mTORC1 triggered by TSC2 deletion increases the activity of TFE3 and TFEB. At the molecular level, mTOR and TFE3/TFEB may be located in a mutually driven feed-forward signaling loop. In addition, GPNMB was highly expressed in TSC2-deficient mouse renal tumors and human renal cell lines, and GPNMB expression was regulated by mTOR kinase and TFEB/TFE3 in vitro. These findings provide new ideas for the diagnosis, typing and treatment of TSC1/2/mTOR-associated renal tumors. TSC1/2: Tuberous sclerosis complex 1/2; RCC: renal cell carcinoma; mTORC1: Mechanistic target of rapamycin complex 1; TFE3: Transcription Factor E3; TFEB: Transcription Factor EB; GPNMB: Glycoprotein nonmetastatic B

Possible Homo sapiens genes, matched automatically to the figure's text: TSC2, GPNMB, TFE3, TFEB, TSC1
